Caption: Haploproficient genes. The incidence of genes identified in genome-wide deletion library screens [] as haploproficient within the S.cerevisiae cell cycle (haploproficient genes highlighted in red) (pathway diagram derived from the KEGG database []). Abbreviations: APC = anaphase promoting complex; SCF = Sck1-Cdc53/CUL-F Box receptor E3 complex; MCM = minichromosome maintenance complex; ORC = origin recognition complex; PP2A = protein phosphatase 2 complex. Haploproficient members of the complexes are listed in Additional file : Table S2.
Paper: Copy-number variation of cancer-gene orthologs is sufficient to induce cancer-like symptoms in Saccharomyces cerevisiae. Michaela de Clare, et al. BMC Biol. 2013;11:24-24. PMC3635878, F1
Pathway figure: Haploproficient genes
